MNXR165718: taxane 10beta-hydroxylase

Reaction: reduced [NADPH--hemoprotein reductase] (MNXM1090405) + taxa-4(20),11-dien-5alpha-yl acetate (MNXM1951) + O2 (MNXM735438) = oxidized [NADPH--hemoprotein reductase] (MNXM1090406) + 10beta-hydroxytaxa-4(20),11-dien-5alpha-yl acetate (MNXM1618) + H2O (WATER)
Not balanced or not checked.
EC numbers: 1.14.14.105 (taxane 10beta-hydroxylase)

The same reaction in each source database:
- Rhea 15241: taxa-4(20),11-dien-5alpha-yl acetate + reduced [NADPH--hemoprotein reductase] + O2 = 10beta-hydroxytaxa-4(20),11-dien-5alpha-yl acetate + oxidized [NADPH--hemoprotein reductase] + H2O + H(+)
